MRPL35: pathway-derived functional interactions
Reactome functional interaction network. Organism: Homo sapiens.

MRPL35 is acted on by [catalysis, same complex, shared input] AURKAIP1, CHCHD1, DAP3, ERAL1, KGD4, MRPS10, MRPS11, MRPS12, MRPS14, MRPS15, MRPS16, MRPS17, MRPS18A, MRPS18B, MRPS18C, MRPS2, MRPS21, MRPS22, MRPS23, MRPS24, MRPS25, MRPS26, MRPS27, MRPS28, MRPS30, MRPS31, MRPS33, MRPS34, MRPS35, MRPS5, MRPS6, MRPS7, MRPS9, PTCD3.
MRPL35 is acted on by [catalysis, shared input] MTIF2, MTIF3.
MRPL35 is functionally linked, without direction, to [same complex, shared input] GFM1, GFM2, MRPL58, MRRF, MTRF1L, TUFM.
MRPL35 is functionally linked, without direction, to [same complex] GADD45GIP1, MRPL1, MRPL10, MRPL11, MRPL12, MRPL13, MRPL14, MRPL15, MRPL16, MRPL17, MRPL18, MRPL19, MRPL2, MRPL20, MRPL21, MRPL22, MRPL23, MRPL24, MRPL27, MRPL28, MRPL3, MRPL30, MRPL32, MRPL33, MRPL34, MRPL36, MRPL37, MRPL38, MRPL39, MRPL4, MRPL40, MRPL41, MRPL42, MRPL43, MRPL44, MRPL45, MRPL46, MRPL47, MRPL48, MRPL49, MRPL50, MRPL51, MRPL52, MRPL53, MRPL54, MRPL55, MRPL57, MRPL9, OXA1L.